A compound

[Properties]
- Formula: C27H35NO4
- Exact mass: 437.2566
- Mol weight: 437.57

[Reactions]
- this compound <=> Paxilline (R10410)
- this compound <=> Penitrem D (R10566)
- this compound <=> Janthitrem C (R10569)

[Pathways]
- Indole diterpene alkaloid biosynthesis (map00403)
- Biosynthesis of secondary metabolites (map01110)

Name of this compound: beta-Paxitriol
KEGG compound C20593
Also called: 10beta-Hydroxypaxilline

[Cross-references]
- PubChem: 254741162
